Organism: Homo sapiens
Source: DIANA-TarBase

Experimentally supported targets (186):
ABHD17B, ABL1, ACO1, ACTL6A, ACTN1, ADAM10, AEN, AFF1, ANXA7, AP1G2, AP3S2, APMAP, ARFGEF3, ARL8A, ARPC5, ASAP2, ATP1A1, ATR, ATXN1L, AVL9, BAIAP2, BAZ1A, BCL2L13, BCLAF1, BICD2,
BRK1, BTG2, C1RL, CAMSAP1, CASK, CCL3, CCNT2, CD84, CDC25B, CDK5RAP1, CFTR, CLASP1, CNNM3, COL4A1, COL5A2, COPA, COPS2, CPNE1, CSDE1, CSNK1G3, DCUN1D4, DDHD1, DDX60, DHX8, DNM2,
ENSG00000255103, ERRFI1, EXOC6B, FBXO28, FBXO34, FERRY3, FLI1, GART, GMFB, GNAI2, GOPC, H4C2, HAPSTR1, HAS2, HLA-C, HLA-DPA1, HNRNPA3, HNRNPD, HSPH1, HYOU1, ICE1, IER2, INTS6L, IRAK1, ISCU,
ISG20L2, ITPRIPL2, ITSN2, JUN, KBTBD6, KIAA1586, KIF1B, KLHL42, KSR1, LCOR, LRRC36, LYPLA1, MACF1, MAML1, MAP3K5, MARF1, METRNL, MID1, MKLN1, MMGT1, MOB1B, MR1, MTCL2, MYH14, NF1,
NFE2L1, NR6A1, NUFIP2, OTUD1, P2RX5, PDK4, PGM1, PHF20L1, PHF3, PHKB, PIGB, PJA2, PLA1A, PLIN2, PPRC1, PRKDC, PTAR1, PTGS2, RAB18, RAB20, RAD9A, RAPH1, RBL1, RBM26, RBM4,
RFX5, RHBDD1, RHPN2, RIC1, RPL10A, RPS6, SERPINB9, SESN3, SESTD1, SF1, SLC16A3, SLC19A2, SLC1A5, SLC26A2, SLC2A12, SLC2A3, SLC50A1, SLC71A1, SLFN11, SLK, SNRNP27, SQSTM1, SREK1, SRPRB, STAT5B,
STC1, STIM1, STK40, STX12, SYNJ1, TENT4B, TMEM164, TNFAIP8, TNRC6A, TOMM70, TP53INP1, TPM1, TRIM26, TRMT112, TRPS1, TSLIG3B, TSPYL1, TULP4, USF3, WDR36, YTHDF2, YTHDF3, YWHAB, ZBTB40, ZC3H10,
ZNF197, ZNF208, ZNF3, ZNF367, ZNF410, ZNF43, ZNF676, ZNF823, ZNF92, ZSCAN29, ZSWIM4

microRNA: hsa-miR-146b-5p
